Computational Modeling of the Interplay between Cadherin-Mediated Cell Adhesion and Wnt Signaling Pathway
Computational Modeling of the Interplay between Cadherin-Mediated Cell Adhesion and Wnt Signaling Pathway. Jiawen Chen, et al. PLoS One. 2014;9(6):e100702. PMC4072676, F2

a) The Cad/Cat complexes form adherens junctions through a multi-step process. The adhesion is initiated by forming cadherin dimers from apposed cell surfaces through the trans-interactions. The clustering of cadherins through the cis-interactions triggers the final formation of adherens junctions. b) The process of junction formation is simplified by using state transition of Cad/Cat complexes. A “free” Cad/Cat complex can transit to “trans” state. Likewise, a “trans” Cad/Cat complex can either participate into clusters by transiting to “cis” state, or breaks down into “free” state. The endocytosis, association and dissociation of Cad/Cat complexes under different adhesive circumstance are also considered in our model.

Automatic matches of the figure's words to Homo sapiens gene names (unchecked): WNT5A, WNT3, WNT16, CAT, WNT11, WNT9A, CAD, WNT8A, WNT1, WNT8B, WNT4, WNT7B, WNT10A, WNT2, CISH, WNT2B, WNT9B, WNT6, WNT5B, WNT10B, WNT3A, WNT7A
